MNXR204034: reaction in the MetaNetX namespace

Reaction: NADH + 5-fluorouracil + H(+) = 5,6-Dihydro-5-fluorouracil + NAD(+)
Mass and charge balanced.
Compounds:
- NADH (MNXM10; chebi:57945), C21H27N7O14P2, charge -2, SMILES NC(=O)C1=CN([C@@H]2O[C@H](COP(=O)([O-])OP(=O)([O-])OC[C@H]3O[C@@H](N4C=NC5=C4N=CN=C5N)[C@H](O)[C@@H]3O)[C@@H](O)[C@H]2O)C=CC1
- 5-fluorouracil (MNXM1368741; chebi:46345), C4H3FN2O2, charge 0, SMILES O=C1NC=C(F)C(=O)N1
- H(+) (MNXM1; mnx:PROTON), H, charge 1, SMILES [H+]
- 5,6-Dihydro-5-fluorouracil (MNXM6119; chebi:80624), C4H5FN2O2, charge 0, SMILES O=C1NCC(F)C(=O)N1
- NAD(+) (MNXM8; chebi:57540), C21H26N7O14P2, charge -1, SMILES NC(=O)C1=CC=C[N+]([C@@H]2O[C@H](COP(=O)([O-])OP(=O)([O-])OC[C@H]3O[C@@H](N4C=NC5=C4N=CN=C5N)[C@H](O)[C@@H]3O)[C@@H](O)[C@H]2O)=C1

The same reaction in each source database:
- VMH 5FURADH: h + Nicotinamide adenine dinucleotide - reduced + 5-Fluorouracil => Nicotinamide adenine dinucleotide + 5,6-Dihydro-5-fluorouracil
